# VPS4A
Organism: Homo sapiens
Identifier: Q9UN37
Protein name: Vacuolar protein sorting-associated protein 4A

Regulation collected from pathway and interaction resources:
1. CHMP1A (Charged multivesicular body protein 1a) inhibits VPS4A [DIP, ELM, HINT, HPRD, IntAct, Lit-BM-17, Wang; PMID 17928862, 23045692, 11559748, 14505570, 16730941, 33961781, 35271311]
2. Transcription factors without a cited paper, each regulates transcription of VPS4A: E2F4 [ARACNe-GTEx, PAZAR, RegNetwork, TRED, DoRothEA confidence A]
3. hsa-miR-4454 targets the mRNA of VPS4A [miRTarBase; PMID 34777698]
4. Binding partners, no direction known: CFTR [HINT, IntAct, SPIKE; PMID 17110338, 26618866, 35156780, 17145710]; CHMP1B [DIP, HINT, HPRD, Lit-BM-17, Wang; PMID 17928862, 11559748, 14505570, 16730941]; CHMP4A [HINT, HPRD, Lit-BM-17; PMID 12860994, 14505569, 14505570, 16730941]; CHMP4B [HINT, HPRD; PMID 12860994, 14505570, 16730941]; CHMP4C [HINT, HPRD; PMID 14505570, 24814515]; CHMP5 [KEGG, Wang]; VPS4B [HINT, HPRD; PMID 11563910, 12594041, 33961781]; VTA1 [KEGG, Wang]

Intercellular roles and location: intracellular